communication by exosomes
Organism: Homo sapiens
Source: GO Intercell, mainclass

Members (28):
- ARC, ARRDC1, ARRDC4, ATP13A2, ATP9A, CD34, CHMP2A, CHMP3, CHMP6, COPS5, EPHB2, HGS, IFNG, PDCD6IP, PEG10, PRKN, RAB11A, RAB27A, RAB7A, SDC1, SDC4, SDCBP, SMPD3, SNF8, STAM, TSG101, VPS4A, VPS4B